Diabetic Cardiomyopathies
Organism: Homo sapiens
Source: DisGeNet, disease

Members (10):
- AGTR2, APOA1, ATP2A2, IGF1, INS, KLK1, RYR2, SLC25A4, SPP1, TNF